Pathway figure: Alteration of Iron Concentration in Alzheimer’s Disease as a Possible Diagnostic Biomarker Unveiling Ferroptosis
Paper: Alteration of Iron Concentration in Alzheimer’s Disease as a Possible Diagnostic Biomarker Unveiling Ferroptosis. Eleonora Ficiarà, et al. Int J Mol Sci. 2021 May;22(9):4479. PMC8123284, F2
Text mining of the figure suggests these Homo sapiens genes: TF, CP, FES

Caption: Summary of brain iron cycle and mitochondrial functions. Iron crosses the BBB via the TfR pathway on the endothelium. The brain iron cycle involves glia and neurons. Astrocytes extend long processes that enclose the brain capillaries and help to form the BBB. The DMT1 transports iron. Near the ends of these processes, a special form of the Fe oxidizing enzyme, Cp, is expressed. Iron binds to Tf circulating in CSF and enters the neurons mainly by TfR. The cells export iron mainly by FPN1. Into the cells, the mitochondrial electron transport chain contains multiple iron–sulfur (Fe–S) clusters and heme-containing proteins necessary for ATP synthesis. NADH dehydrogenase (complex I) contains Fe–S clusters, succinate dehydrogenase (complex II) contains Fe–S clusters and one heme moiety, while complex III (cytochrome bc1) contains Fe–S cluster and several heme groups vital for its functions. Complex IV (cytochrome c oxidase) also contains two heme moieties. Aconitase is a key enzyme, catalyzing the reaction of citrate to isocitrate in the tricarboxylic acid (TCA) cycle and containing Fe–S clusters.
